RHEA:37683: 1',3'-bis-[1-acyl-sn-glycero-3-phospho]-glycerol + dodecanoyl-CoA = 1'-[1-acyl-2-dodecanoyl-sn-glycero-3-phospho],3'-[1-acyl,2-hydroxy-sn-glycero-3-phospho]-glycerol + CoA

Participants:
- 1',3'-bis-[1-acyl-sn-glycero-3-phospho]-glycerol [2,2'-dilysocardiolipin(2−)]: CHEBI:75137; formula C11H18O15P2R2, charge -2; SMILES *C(=O)OC[C@@H](O)COP(=O)([O-])OCC(O)COP(=O)([O-])OC[C@H](O)COC(*)=O
- dodecanoyl-CoA [lauroyl-CoA(4−)]: CHEBI:57375; formula C33H54N7O17P3S, charge -4; SMILES CCCCCCCCCCCC(=O)SCCNC(=O)CCNC(=O)[C@H](O)C(C)(C)COP(=O)([O-])OP(=O)([O-])OC[C@H]1O[C@@H](n2cnc3c(N)ncnc32)[C@H](O)[C@@H]1OP(=O)([O-])[O-]
- 1'-[1-acyl-2-dodecanoyl-sn-glycero-3-phospho],3'-[1-acyl,2-hydroxy-sn-glycero-3-phospho]-glycerol [2-dodecanoyl-2'-monolysocardiolipin(2−)]: CHEBI:75201; formula C23H40O16P2R2, charge -2; SMILES *C(=O)OC[C@@H](O)COP(=O)([O-])OCC(O)COP(=O)([O-])OC[C@@H](COC(*)=O)OC(=O)CCCCCCCCCCC
- CoA [coenzyme A(4−)]: CHEBI:57287; formula C21H32N7O16P3S, charge -4; SMILES CC(C)(COP(=O)([O-])OP(=O)([O-])OC[C@H]1O[C@@H](n2cnc3c(N)ncnc32)[C@H](O)[C@@H]1OP(=O)([O-])[O-])[C@@H](O)C(=O)NCCC(=O)NCCS
Reaction SMILES (left to right): *C(=O)OC[C@@H](O)COP(=O)([O-])OCC(O)COP(=O)([O-])OC[C@H](O)COC(*)=O.CCCCCCCCCCCC(=O)SCCNC(=O)CCNC(=O)[C@H](O)C(C)(C)COP(=O)([O-])OP(=O)([O-])OC[C@H]1O[C@@H](N2C=NC3=C2N=CN=C3N)[C@H](O)[C@@H]1OP(=O)([O-])[O-]>>*C(=O)OC[C@@H](O)COP(=O)([O-])OCC(O)COP(=O)([O-])OC[C@@H](COC(*)=O)OC(=O)CCCCCCCCCCC.CC(C)(COP(=O)([O-])OP(=O)([O-])OC[C@H]1O[C@@H](N2C=NC3=C2N=CN=C3N)[C@H](O)[C@@H]1OP(=O)([O-])[O-])[C@@H](O)C(=O)NCCC(=O)NCCS
Status: approved, chemically balanced.
Specific form of: 1',3'-bis-[1-acyl-sn-glycero-3-phospho]-glycerol + an acyl-CoA = 1'-[1,2-diacyl-sn-glycero-3-phospho],3'-[1-acyl-sn-glycero-3-phospho]-glycerol + CoA (RHEA:39431)

Enzymes curated in Swiss-Prot (4 proteins, 4 organisms):
- Mus musculus (Mouse): Lclat1, Lysocardiolipin acyltransferase 1 (Q3UN02; physiological direction left-to-right; experimental; PMID:15152008)
- Danio rerio (Zebrafish) (Brachydanio rerio): lclat1, Lysocardiolipin acyltransferase 1 (Q6NYV8; physiological direction left-to-right; by similarity)
- Gallus gallus (Chicken): LCLAT1, Lysocardiolipin acyltransferase 1 (Q5F3X0; physiological direction left-to-right; by similarity)
- Homo sapiens (Human): LCLAT1, Lysocardiolipin acyltransferase 1 (Q6UWP7; physiological direction left-to-right; by similarity)

Literature: PMID:15152008
